Mycophenolate (cpd31070) in ModelSEED biochemistry

formula C17H19O6, charge -1, mass 320.126; SMILES COc1c(C)c2c(c(O)c1C/C=C(\C)CCC(=O)[O-])C(=O)OC2; InChIKey HPNSFSBZBAHARI-RUDMXATFSA-M

Synonyms: (4E)-6-(4-hydroxy-6-methoxy-7-methyl-3-oxo-1,3-dihydro-2-benzofuran-5-yl)-4-methylhex-4-enoate; mycophenolic acid

KEGG C20380; MetaCyc CPD-14601; ChEBI 62932

Formed in:
- H2O + Mycophenolic acid O-acyl-glucuronide => H+ + Glucuronate + Mycophenolate (rxn40028, EC 3.1.1.93)
- H2O + RS 61443 => Mycophenolate + 2-(morpholin-4-yl)ethan-1-ol (rxn43730)
- H2O + mycophenolyl-CoA => CoA + H+ + Mycophenolate (rxn56147)
Consumed in:
- UDPglucuronate + Mycophenolate <=> UDP + Mycophenolic acid O-acyl-glucuronide (rxn46064)
- UDPglucuronate + Mycophenolate => UDP + H+ + mycophenolic acid phenolic glucuronide (rxn46359)